Decorin’s effects on Beta-catenin and Myc stabilization by directly down-regulating EGFR and Met
Proteoglycans in cancer biology, tumour microenvironment and angiogenesis. Renato V Iozzo, et al. J Cell Mol Med. 2011 May;15(5):1013-1031. PMC3633488, F3

Schematic representation of decorin’s effects on β-catenin and Myc stabilization by directly down-regulating EGFR and Met. (A) Activation of both the Wnt and RTK pathways leads to stabilization of β-catenin and Myc proteins and their subsequent translocation into the nuclei where downstream transcription is activated. (B) When the Wnt pathway is blocked by absence or block of Wnt factors, or when RTK activity is attenuated by exogenous decorin, there is phosphorylation of β-catenin and Myc at specific residues. Especially important is phosphorylation at Threonine 58 (T58) of Myc, because this modification acts as priming for subsequent ubiquitination and 26S proteasomal degradation. For additional details see the text. Adapted in part from Albihn et al.

Possible Homo sapiens genes, matched automatically to the figure's text: MYC, CTNNB1, EGF, LRP6, LRP5, PDK1, CIP2A, MYCN
Possible Mus musculus genes, matched automatically to the figure's text: Myc, Ctnnb1, Egf, Lrp6, Lrp5, Pdk1, Cip2a, Mycn
